Pathway figure: CS response
Paper: Mathematical Modelling of Alternative Pathway of Complement System. Suruchi Bakshi, et al. Bull Math Biol. 2020;82(2):33. PMC7024062, F1
Automatic matches of the figure's words to Homo sapiens gene names (unchecked): C3, C2, C5, C4B

Caption: Schematic representation of the CS response. The classical pathway is triggered by binding of C1 to an Ag–Ab complex, whereas the lectin pathway is triggered by binding of MBLs to specific carbohydrate structures on pathogens (PAMP). Initiation of both these pathways leads to the hydrolysis of C2 and C4 generating C2a and C4b which form the classical and lectin pathway C3 convertase C4bC2a. Uniquely, the AP is triggered by the spontaneous hydrolysis of C3, a zymogen present at high concentrations in serum. The resulting C3(HO) binds factor B (FB), and the resulting pro-convertase complex is activated by factor D (FD) to yield the C3 convertase C3bBb. These initial C3 convertases further activate AP, which then leads to amplification by the AP. The terminal pathway is then activated, which leads to cleavage of C5 and MAC formation. The end-effects of CS activation are inflammation (via AP and terminal pathway), pathogen and cell lysis (by MACs) and opsonization (i.e. marking of pathogen surfaces for clearance, by-products of classical pathway, lectin pathway and AP activation) (Color figure online)
